IL-18 signaling pathway
Interleukin-18 in Inflammatory Kidney Disease. Yasuaki Hirooka, et al. Front Med (Lausanne). 2021;8:639103. PMC7956987, F1

The IL-18 signaling pathway. IL-18 is stored intracellularly as biologically inactive pro-IL-18 and is secreted extracellularly as the bioactive mature molecule after being cleaved by caspase-1. IL-18 is regulated by the endogenous inhibitor IL-18BP. Since IL-18BP has high affinity for IL-18, IL-18BP binds preferentially to IL-18 and inhibits binding to the IL-18R. IL-18 first binds to the IL-18Rα; however, this binding is low-affinity, and the IL-18Rβ chain is recruited to form a high-affinity heterodimeric complex. The activation of IL-18R recruits MyD88 to the TIR domain and anchors IRAK. Phosphorylated IRAK activates TRAF6, and which in turn phosphorylates NIK. This is followed by the activation of IKK and finally NF-κB, which initiates the transcription of target genes such as IFN-γ.

Possible Homo sapiens genes, matched automatically to the figure's text: IL18BP, MYD88, TRAF6
